MNXR134397: Allantoin racemase

Reaction: (R)-allantoin = allantoin
Mass and charge balanced.
EC numbers: 5.1.99.3 (allantoin racemase)

The same reaction in each source database:
- BiGG ALLTNRA (Allantoin racemase): Allantoin = Allantoin
- ModelSEED rxn02761 ((S)(+)-Allantoin racemase; R03925; allantoin racemase): Allantoin = (R)-Allantoin
